Data on one enzyme class from the literature (BRENDA) (part 2 of 2)
Substrates and products in Escherichia coli: glycerophosphoethanolamine + H2O -> ? [Larson 1988]; glycerophosphoglycerol + H2O -> glycerol + glycerol 3-phosphate [Larson 1988]; glycerophosphoinositol + H2O -> inositol + glycerol 3-phosphate [Larson 1988]; glycerophosphoserine + H2O -> serine + glycerol 3-phosphate [Larson 1988]; sn-glycero 3-phosphorylcholine + H2O -> sn-glycerol 3-phosphate + choline [Larson 1988]; sn-glycero 3-phosphorylethanolamine + H2O -> sn-glycerol 3-phosphate + ethanolamine [Larson 1988]
Metals and ions in Escherichia coli: Ca2+ (fully restored activity if chelating agents used) [Larson 1988]; Cd2+ (fully restored activity if chelating agents used) [Larson 1988]; Cu2+ (partially restored activity if chelating agents used) [Larson 1988]; Mn2+ (partially restored activity if chelating agents used) [Larson 1988]
Inhibitors (-) in Escherichia coli: EDTA (complete inhibition at 1 mM) [Larson 1988]; EGTA (complete inhibition at 1 mM) [Larson 1988]
KM in Escherichia coli: 0.24 mM for glycerophosphoethanolamine [Larson 1988]; 0.28 mM for glycerophosphocholine (addition of Ca2+ decreases Km and increases Vmax.) [Larson 1988]; 0.35 mM for glycerophosphoglycerol [Larson 1988]; 0.59 mM for glycerophosphoserine [Larson 1988]; 1 mM for glycerophosphoinositol [Larson 1988]
kcat in Escherichia coli: 220 s-1 for sn-glycero 3-phosphorylcholine [Larson 1988]
Specific activity in Escherichia coli: 325 µmol/min/mg (90% homogenity) [Larson 1988]
Subunits in Escherichia coli: dimer (alpha2, 2 * 37500-40000, native PAGE and SDS-PAGE) [Larson 1988]
Molecular weight in Escherichia coli: 40000 Da (SDS-PAGE analysis) [Larson 1988]; 70000 Da (gel filtration chromatography) [Larson 1988]; 75000 Da (native PAGE analysis) [Larson 1988]
pH optimum in Escherichia coli: 7.8 (using two-step assay) [Larson 1988]
pH range in Escherichia coli: 6.7-9 (less than 50% activity below pH6 6.7 and above pH 9.0) [Larson 1988]
Storage in Escherichia coli: -75°C, 25 mM Tris-HCl pH 7.4, 0.1 mM DTT, 10% glycerol, several months [Larson 1988]; room temperature, 0.02 M Tris-HCl pH 7.5, 24 h [Larson 1988]
Cloning in Escherichia coli: expression in Escherichia coli [Larson 1988]
Purification in Escherichia coli: to homogenity [Larson 1988]
Substrates and products in Oryza sativa: sn-glycero-3-phosphocholine + H2O -> choline + sn-glycerol 3-phosphate [Mehra 2018]; sn-glycero-3-phosphoethanolamine + H2O -> sn-glycerol-3-phosphate + ethanolamine [Mehra 2018]; sn-glycero-3-phosphoinositol + H2O -> sn-glycerol-3-phosphate + inositol [Mehra 2018]
Metals and ions in Oryza sativa: Co2+ (the enzyme shows maximum activity at very low concentrations (less than 0.05 mM) of Co2+) [Mehra 2018]; Mg2+ (preferred cofactor. The enzyme activity increases with increasing concentrations of Mg2+ (up to 3 mM)) [Mehra 2018]; Mn2+ (the enzyme shows maximum activity at very low concentrations (less than 0.05 mM) of Mn2+) [Mehra 2018]
Inhibitors (-) in Oryza sativa: EDTA [Mehra 2018]
KM in Oryza sativa: 0.56 mM for sn-glycero-3-phosphocholine (at pH 7.5 and 45°C) [Mehra 2018]; 1.06 mM for sn-glycero-3-phosphoethanolamine (at pH 7.5 and 45°C) [Mehra 2018]; 7.25 mM for sn-glycero-3-phosphoinositol (at pH 7.5 and 45°C) [Mehra 2018]
Specific activity in Oryza sativa: 0.016 µmol/min/mg (with sn-glycero-3-phosphoinositol as substrate, at pH 7.5 and 45°C) [Mehra 2018]; 0.108 µmol/min/mg (with sn-glycero-3-phosphocholine as substrate, at pH 7.5 and 45°C) [Mehra 2018]; 0.126 µmol/min/mg (with sn-glycero-3-phosphoethanolamine as substrate, at pH 7.5 and 45°C) [Mehra 2018]
Function in Oryza sativa: physiological function (the enzyme plays a role in low phosphate acclimation in rice) [Mehra 2018]
Expression in Oryza sativa: up-regulated (the enzyme is transcriptionally induced by phosphate deficiency) [Mehra 2018]
Source tissue in Oryza sativa: seedling [Mehra 2018]
Subunits in Oryza sativa: x * 423500, recombinant His6-tagged enzyme, SDS-PAGE [Mehra 2018]
pH optimum in Oryza sativa: 7.5 (any rise in pH above 7.5 results in a decrease of enzyme activity) [Mehra 2018]
Temperature optimum in Oryza sativa: 45 °C [Mehra 2018]
Cloning in Oryza sativa: expressed in Escherichia coli BL21(DE3) cells [Mehra 2018]
Natural substrates and products in Arabidopsis thaliana: glycerophosphodiester phosphodiesterase hydrolyzes glycerophosphodiesters into sn-glycerol-3-phosphate and the corresponding alcohols. AtGDPD1 and AtGDPDL1 hydrolyze glycerolphosphoglycerol, glycerophosphocholine and glycerophosphoethanolamine [Cheng 2011a]
Metals and ions in Arabidopsis thaliana: Ca2+ (required by GDPDL1) [Cheng 2011a]; Mg2+ (required by GDPD1) [Cheng 2011a]
Function in Arabidopsis thaliana: evolution (the Arabidopsis GDPD family can be classified into canonical GDPD (AtGDPD1-6) and GDPD-like (AtGDPDL1-7) subfamilies) [Cheng 2011a]; malfunction (loss-of-function of the plastid-localized AtGDPD1 leads to a significant decrease in GDPD activity, sn-glycerol 3-phosphate content, phosphate content and seedling growth rate only under phophate starvation compared with the wild-type) [Cheng 2011a]; metabolism (the GDPD-mediated lipid metabolic pathway may be involved in release of phosphate from phospholipids during phosphate starvation) [Cheng 2011a]
Expression in Arabidopsis thaliana: up-regulated (AtGDPDs but not AtGDPDLs are up-regulated by phosphate starvation) [Cheng 2011a]
Source tissue in Arabidopsis thaliana: flower [Cheng 2011a]; leaf [Cheng 2011a]; the gene family displayed overlapping and yet distinguishable patterns of expression in roots, leaves and stems. And all AtGDPD genes, except for AtGDPD4, are transcriptionally active in flowers and siliques. Functional redundancy as well as specificity of GDPD genes [Cheng 2011a]; root [Cheng 2011a]; silique [Cheng 2011a]; stem [Cheng 2011a]
Natural substrates and products in Lupinus albus: GPX-PDE1 shows catalytic activity with glycerophosphocholine while GPX-PDE2 shows highest activity with glycerophosphoinositol [Cheng 2011b]; sn-glycero-3-phosphocholine + H2O -> choline + sn-glycerol 3-phosphate [Cheng 2011b]
Function in Lupinus albus: malfunction (GPXPDE1 phosphate deficiency-induced expression is attenuated as photosynthate is deprived, while that of GPX-PDE2 is strikingly enhanced) [Cheng 2011b]; physiological function (White lupin GPX-PDE1 and GPX-PDE2 are involved in the acclimation to Pi limitation by enhancing glycerophosphodiester degradation and mediating root hair development. Role for the two GPX-PDEs, GPX-PDE1 and GPX-PDE2, in root hair growth and development and in a phosphate stress-induced phospholipid degradation pathway in cluster roots) [Cheng 2011b]
Expression in Lupinus albus: down-regulated (when plants are deprived of light by dark treatment for 24h, GPX-PDE1 transcripts in Pi-deficient roots are reversibly decreased by about 70% compared with under normal light/dark conditions. The expression level of GPX-PDE1 in leaf tissue is not affected) [Cheng 2011b]; up-regulated (transcripts of GPX-PDE2 accumulated to about 15fold higher in photosynthate-deprived plants than normal light/dark plants, and the stimulation is displayed in both roots and leaves) [Cheng 2011b]
Localisation in Lupinus albus: cell wall (abundance of GPX-PDE2 protein is substantially greater in cell wall extracts of Pi-deficient plants as compared with Pi-sufficient plants) [Cheng 2011b]
Source tissue in Lupinus albus: epidermal cell [Cheng 2011b]; GPX-PDE1 and GPX-PDE2 are highly expressed in phosphate-deficient cluster roots, particularly in root hairs, epidermal cells, and vascular bundles [Cheng 2011b]; root hair [Cheng 2011b]; vascular bundle [Cheng 2011b]
Variants in Lupinus albus: functional complementation of a DELTAgde1 yeast mutant with GPX-PDE2, buta with GPX-PDE1 [Cheng 2011b]
Subunits in Lupinus albus: x * 68000-72000, recombinant GPX-PDE2, SDS-PAGE [Cheng 2011b]
Cloning in Lupinus albus: GPX-PDE1 and GPX-PDE2, DNA and amino acid sequence determination and analysis, phylogenetic tree, expression GST-tagged GPX-PDE2 [Cheng 2011b]
Substrates and products in Serratia plymuthica: glycerophosphoethanolamine + H2O -> ? [Hayaishi 1954]; sn-glycero 3-phosphorylcholine + H2O -> sn-glycerol 3-phosphate + choline [Hayaishi 1954]; sn-glycero 3-phosphorylethanolamine + H2O -> sn-glycerol 3-phosphate + ethanolamine [Hayaishi 1954]
Inhibitors (-) in Serratia plymuthica: diphenylphosphate (15% inhibition at 5 mM) [Hayaishi 1954]; EDTA (strongly inhibited) [Hayaishi 1954]; glycerophosphocholine (competitive inhibition) [Hayaishi 1954]; glycerophosphoethanolamine (competitive inhibition) [Hayaishi 1954]; Mg2+ (90% inhibition at 1 mM) [Hayaishi 1954]; Mn2+ (90% inhibition at 1 mM) [Hayaishi 1954]; Zn2+ (60% inhibition at 1 mM) [Hayaishi 1954]
KM in Serratia plymuthica: 1.2 mM for glycerophosphoethanolamine [Hayaishi 1954]; 2.5 mM for Glycerophosphorylcholine [Hayaishi 1954]
Specific activity in Serratia plymuthica: 93 µmol/min/mg [Hayaishi 1954]
pH range in Serratia plymuthica: 8-9 [Hayaishi 1954]
Purification in Serratia plymuthica: partial [Hayaishi 1954]
Natural substrates and products in Mycoplasma pneumoniae: sn-glycero-3-phosphocholine + H2O -> choline + sn-glycerol 3-phosphate [Schmidl 2011]
Metals and ions in Mycoplasma pneumoniae: Mg2+ (activates, required for activity) [Schmidl 2011]; Mn2+ (activates, less activating than Mg2+) [Schmidl 2011]; Zn2+ (activates, less activating than Mg2+) [Schmidl 2011]
Inhibitors (-) in Mycoplasma pneumoniae: Ca2+ (no activity with) [Schmidl 2011]; Co2+ (no activity with) [Schmidl 2011]
Function in Mycoplasma pneumoniae: malfunction (inactivation of the glpQ gene results in reduced growth in medium with glucose as the carbon source, in loss of hydrogen peroxide production when phosphatidylcholine is present, and in a complete loss of cytotoxicity towards HeLa cells, and the glpQ mutant strain exhibited a reduced gliding velocity, overview. The phenotype is reversible par complementation with the wild-type enzyme) [Schmidl 2011]; a second glycerophosphodiesterase enzyme, MPN566, is catalytically inactive and its deletion does not cause an altered phenotype [Schmidl 2011]; physiological function (GlpQ is implicated in the control of gene expression, apparent regulation by GlpQ is exerted at the level of transcription. All genes subject to GlpQ-dependent control have a conserved potential cis-acting element upstream of the coding region. This element overlaps the promoter in the case of the genes that are repressed in a GlpQ-dependent manner and it is located upstream of the promoter for GlpQ-activated genes. GlpQ is central to the normal physiology and to pathogenicity of the minimal pathogen) [Schmidl 2011]
Variants in Mycoplasma pneumoniae: generationof GlpQ and of MPN566 knockout strains, phenotypes, overview. The MPN566-deficient strain does not show an altered phenotype [Schmidl 2011]
Cloning in Mycoplasma pneumoniae: genes glpQ and mpn566, expression of N-terminally Strep-tagged enzymes [Schmidl 2011]
Purification in Mycoplasma pneumoniae: N-terminally Strep-tagged enzymes [Schmidl 2011]
Natural substrates and products in Doryteuthis pealeii: sn-glycero 3-phosphorylcholine + H2O -> ? (cellular phosphatidylcholine catabolic pathway) [Anfuso 1995]; sn-glycero 3-phosphorylethanolamine + H2O -> ? (cellular phosphatidyethanolamine catabolic pathway) [Anfuso 1995]
Substrates and products in Doryteuthis pealeii: sn-glycero 3-phosphorylcholine + H2O -> sn-glycerol 3-phosphate + choline [Anfuso 1995]; sn-glycero 3-phosphorylethanolamine + H2O -> sn-glycerol 3-phosphate + ethanolamine [Anfuso 1995]
Inhibitors (-) in Doryteuthis pealeii: L-alpha-glycerol 3-phosphate [Anfuso 1995]; N-ethylmaleimide [Anfuso 1995]; Zn2+ [Anfuso 1995]
KM in Doryteuthis pealeii: 4.5 mM for sn-glycero 3-phosphocholine [Anfuso 1995]
Specific activity in Doryteuthis pealeii: 0.001 µmol/min/mg [Anfuso 1995]
Source tissue in Doryteuthis pealeii: optic lobe [Anfuso 1995]
Natural substrates and products in Saccharomyces uvarum: sn-glycero 3-phosphorylcholine + H2O -> ? (cellular phosphatidylcholine catabolic pathway) [Paltauf 1985]
Substrates and products in Saccharomyces uvarum: glycerophosphoinositol + H2O -> inositol + glycerol 3-phosphate (preferred substrate of inositol-starved yeast) [Paltauf 1985]; sn-glycero 3-phosphorylcholine + H2O -> sn-glycerol 3-phosphate + choline [Paltauf 1985]
Metals and ions in Saccharomyces uvarum: Mg2+ (slightly stimulating) [Paltauf 1985]
Inhibitors (-) in Saccharomyces uvarum: EDTA (strongly inhibited) [Paltauf 1985]; F- [Paltauf 1985]; phosphate [Paltauf 1985]
Localisation in Saccharomyces uvarum: plasma membrane (looseley associated with outer side of plasma membrane) [Paltauf 1985]; spheroplast [Paltauf 1985]
pH optimum in Saccharomyces uvarum: 7 [Paltauf 1985]
Substrates and products in Daucus carota: glycerophosphoethanolamine + H2O -> glycerol 1,2-cyclic phosphate + ethanolamine [Van der Rest 2002]; glycerophosphoinositol + H2O -> inositol + glycerol 3-phosphate [Van der Rest 2002]; glycerophosphoserine + H2O -> L-serine + glycerol 3-phosphate [Van der Rest 2002]; sn-glycero 3-phosphorylcholine + H2O -> sn-glycerol 3-phosphate + choline [Van der Rest 2002]
Inhibitors (-) in Daucus carota: 2-[5-Amino-2-(4-fluoro-phenyl)-6-oxo-6H-pyrimidin-1-yl]-N-(1-benzyl-2-oxo-2-thiazol-2-yl-ethyl)-acetamide [Van der Rest 2002]; glycerophosphoethanolamine (competitive) [Van der Rest 2002]
Ki in Daucus carota: 0.04 mM for 2-[5-Amino-2-(4-fluoro-phenyl)-6-oxo-6H-pyrimidin-1-yl]-N-(1-benzyl-2-oxo-2-thiazol-2-yl-ethyl)-acetamide (glycerophosphoethanolamine pH 6.0, 30°C) [Van der Rest 2002]
Localisation in Daucus carota: extracellular (associated with cell wall) [Van der Rest 2002]; vacuole [Van der Rest 2002]
Substrates and products in Bacillus pumilus: polyglycerophosphate + H2O -> glycerol + sn-glycerol 3-phosphate (exhibits a structural requirement for phosphodiester bonds between adjacent glycerol units) [Kusser 1984]
Inhibitors (-) in Bacillus pumilus: heparin (70% inhibition at 0.02 mg/ml) [Kusser 1984]; tryptic digested cell walls (derived from various gram-positive bacteria and murein-sacculi from E. coli, 60% inhibition) [Kusser 1984]
Specific activity in Bacillus pumilus: 0.004 µmol/min/mg [Kusser 1984]
pH optimum in Bacillus pumilus: 8.5 [Kusser 1984]
pH range in Bacillus pumilus: 5-9 [Kusser 1984]
Purification in Bacillus pumilus: partial 20-fold purification [Kusser 1984]
Natural substrates and products in Haemophilus influenzae: sn-glycero-3-phosphocholine + H2O -> sn-glycerol 3-phosphate + choline [Forsgren 2008]
Specific activity in Haemophilus influenzae: enzymatic activity similar to that of GlpQ (glycerophosphodiester phosphodiesterase, EC 3.1.4.44) of Escherichia coli [Forsgren 2008]
Localisation in Haemophilus influenzae: outer membrane (outer membrane-anchored lipoprotein) [Forsgren 2008]
Post-translational modification in Haemophilus influenzae: acylation of Protein D determines its hydrophobicity [Forsgren 2008]
Variants in Haemophilus influenzae: construction of isogenic Haemophilus influenzae mutant lacking the ability to express Protein D. effect on the middle ears of rats in an otitis model: Protein D is not essential for survival of Haemophilus influenzae in the middle ear of rats, Protein D enhances the severity of the disease, mutant effect on human nasopharyngeal tissue culture model: Protein D is involved in pathogenesis of upper respiratory tract infections due to NT Haemophilus influenzae, probably by enhancing functional and morphological damage to ciliated epithelial cells. NT Haemophilus influenzae probably avoids the immune system: Viable intracellular NT Haemophilus influenzae has been recovered from epithelial cells and macrophages from the adenoids of children undergoing adenoidectomy because of nasal obstruction, some strains can resist macrophage-mediated killing, Protein D expression promotes adherence and internalization of NT Haemophilus influenzae into human monocytic cells. [Forsgren 2008]
Molecular weight in Haemophilus influenzae: 41820 Da (calculated from DNA sequence encoding Protein D (346 amino acids), SDS-PAGE, Western Blot) [Forsgren 2008]
Application in Haemophilus influenzae: drug development (possible vaccination, Protein D is immunogenic in human. Vaccine containing polysaccharides from 7 serotypes (each conjugated to CRM197, a nontoxic mutant of diphtheria toxin that is an immunogenically inactive carrier) shows high efficacy in young children. Experiments with rats: vaccination with Protein D induces high levels of serum IgG and IgA antibodies and significant bactericidal activity against homologous and heterologous strains (rat middle ear clearance model, rat pulmonary clearance model). Pronounced activity of Protein D antibodies is shown in the chinchilla acute otitis media model) [Forsgren 2008]
Natural substrates and products in Mustelus canis: sn-glycero 3-phosphorylcholine + H2O -> ? (cellular phosphatidylcholine catabolic pathway) [Anfuso 1995]
Substrates and products in Mustelus canis: sn-glycero 3-phosphorylcholine + H2O -> sn-glycerol 3-phosphate + choline [Anfuso 1995]
Inhibitors (-) in Mustelus canis: L-alpha-glycerol 3-phosphate [Anfuso 1995]; N-ethylmaleimide [Anfuso 1995]; Zn2+ [Anfuso 1995]
Source tissue in Mustelus canis: brain [Anfuso 1995]
Natural substrates and products in Canis lupus: sn-glycero 3-phosphorylcholine + H2O -> ? (cellular phosphatidylcholine catabolic pathway) [Zablocki 1991]
Substrates and products in Canis lupus: sn-glycero 3-phosphorylcholine + H2O -> sn-glycerol 3-phosphate + choline [Zablocki 1991]
Inhibitors (-) in Canis lupus: NaCl (cells grown in hyperosmotic medium, 66% inhibition within 6-48 h) [Zablocki 1991]; Urea [Zablocki 1991]
Source tissue in Canis lupus: epithelium [Zablocki 1991]; MDCK cell [Zablocki 1991]
Natural substrates and products in Oryctolagus cuniculus: sn-glycero 3-phosphorylcholine + H2O -> ? (cellular phosphatidylcholine catabolic pathway) [Zablocki 1991]
Substrates and products in Oryctolagus cuniculus: sn-glycero 3-phosphorylcholine + H2O -> sn-glycerol 3-phosphate + choline [Zablocki 1991]
Inhibitors (-) in Oryctolagus cuniculus: NaCl (cells grown in hyperosmotic medium, 66% inhibition within 6-48 h) [Zablocki 1991]; Urea [Zablocki 1991]
Source tissue in Oryctolagus cuniculus: epithelium [Zablocki 1991]; PAP-HT25 cell (PAP-HT25 renal medullary epithelial cells) [Zablocki 1991]
Natural substrates and products in Mus musculus C57BL/6: sn-glycero-3-phosphocholine + H2O -> choline + sn-glycerol 3-phosphate [Okazaki 2010]
Substrates and products in Mus musculus C57BL/6: glycerophosphoethanolamine + H2O -> ? [Okazaki 2010]; the enzyme shows no significant activity with glycerophosphoglycerol, GroPIns, and glycerophosphoserine as substrates [Okazaki 2010]
Substrates and products in Treponema denticola / Treponema minutum / Treponema phagedenis / Treponema refringens / Treponema vincentii: sn-glycero 3-phosphorylcholine + H2O -> sn-glycerol 3-phosphate + choline [Trevathan 1982]

Enzyme: EC 3.1.4.2: glycerophosphocholine phosphodiesterase.
Protein in Escherichia coli: studied in [Larson 1988]
Names used in Escherichia coli: glycerophosphodiester phosphodiesterase [Larson 1988]
Protein in Oryza sativa: studied in [Mehra 2018]
Names used in Oryza sativa: GDPD2 [Mehra 2018]; glycerophosphodiester phosphodiesterase [Mehra 2018]
Protein in Arabidopsis thaliana: studied in [Cheng 2011a]
Names used in Arabidopsis thaliana: GDPD [Cheng 2011a]; glycerophosphodiester phosphodiesterase [Cheng 2011a]; GPD [Cheng 2011a]; GPX-PDE [Cheng 2011a]
Protein in Lupinus albus: studied in [Cheng 2011b]
Names used in Lupinus albus: glycerophosphodiester phosphodiesterase [Cheng 2011b]; GPX-PDE1 [Cheng 2011b]; GPX-PDE2 [Cheng 2011b]
Protein in Serratia plymuthica: studied in [Hayaishi 1954]
Names used in Serratia plymuthica: GPC diesterase [Hayaishi 1954]
Protein in Mycoplasma pneumoniae: gene glpQ [Schmidl 2011]
Names used in Mycoplasma pneumoniae: GlpQ [Schmidl 2011]; glycerophosphodiesterase [Schmidl 2011]; MPN420 [Schmidl 2011]
Protein in Doryteuthis pealeii: studied in [Anfuso 1995]
Names used in Doryteuthis pealeii: GroPChoPDE [Anfuso 1995]
Protein in Saccharomyces uvarum: inositol-starved [Paltauf 1985]
Names used in Saccharomyces uvarum: glycerophosphodiesterase [Paltauf 1985]
Protein in Daucus carota: studied in [Van der Rest 2002]
Protein in Bacillus pumilus: phosphate-starved [Kusser 1984]
Names used in Bacillus pumilus: GDPase [Kusser 1984]
Protein in Haemophilus influenzae: found in all 127 Haemophilus influenzae strains, including encapsulated serotypes a-f and NT Haemophilus influenzae strains, number of Protein D molecules is estimated to be 2800 molecules per bacterial cell [Forsgren 2008]
Names used in Haemophilus influenzae: Protein D [Forsgren 2008]
Protein in Mustelus canis: studied in [Anfuso 1995]
Names used in Mustelus canis: GroPChoPDE [Anfuso 1995]
Protein in Canis lupus: studied in [Zablocki 1991]
Names used in Canis lupus: GPC:choline phosphodiesterase [Zablocki 1991]
Protein in Oryctolagus cuniculus: rabbit [Zablocki 1991]
Names used in Oryctolagus cuniculus: GPC:choline phosphodiesterase [Zablocki 1991]
Protein in Mus musculus C57BL/6: studied in [Okazaki 2010]
Protein in Treponema denticola / Treponema minutum / Treponema phagedenis / Treponema refringens / Treponema vincentii: studied in [Trevathan 1982]
Protein in Saccharomyces cerevisiae: studied in [Fisher 2005]
Names used in Saccharomyces cerevisiae: GDE1 [Fisher 2005]

References:
[Kusser 1984] Kusser, W.; Fiedler, F. A novel glycerophosphodiesterase from Bacillus pumilus (1984), FEBS Lett., 166, 301-306.
[Anfuso 1995] Anfuso, C.D.; Sipione S.; Lupo, G.; Alberghina, M. Evolutionary comparison of enzyme activities of phosphatidylcholine metabolism in the nervous system of an invertebrate (Loligo pealei), lower vertebrate (Mustelus canis) and the rat (1995), Comp. Biochem. Physiol. B, 112, 493-501.
[Zablocki 1991] Zablocki, K.; Miller, S.P.F.; Garcia-Perez, A.; Burg, M.B. Accumulation of glycerophosphocholine (GPC) by renal cells: Osmotic regulation of GPC:choline phosphodiesterase (1991), Proc. Natl. Acad. Sci. USA, 88, 7820-7824.
[Larson 1988] Larson, T.J.; van Loo-Bhattacharya, A.T. Purification and characterization of glpQ-encoded glycerophosphodiester phosphodiesterase from Escherichia coli K-12 (1988), Arch. Biochem. Biophys., 260, 577-584.
[Paltauf 1985] Paltauf, F.; Zinser, E.; Daum, G. Utilization of exogenous glycerophosphodiesters and glycerol 3-phosphate by inositol-starved yeast, Saccharomyces uvarum (1985), Biochim. Biophys. Acta, 835, 322-330.
[Trevathan 1982] Trevathan, C.A.; Smibert, R.M.; George, H.A. Lipid catabolism of cultivated treponemes (1982), Can. J. Microbiol., 28, 672-678.
[Hayaishi 1954] Hayaishi, O.; Kornberg, A. Metabolism of phospholipides by bacterial enzymes (1954), J. Biol. Chem., 206, 647-663.
[Van der Rest 2002] Van der Rest, B.; Boisson, A.M.; Gout, E.; Bligny, R.; Douce, R. Glycerophosphocholine metabolism in higher plant cells. Evidence of a new glyceryl-phosphodiester phosphodiesterase (2002), Plant Physiol., 130, 244-255.
[Fisher 2005] Fisher, E.; Almaguer, C.; Holic, R.; Griac, P.; Patton-Vogt, J. Glycerophosphocholine-dependent growth requires Gde1p (YPL110c) and Git1p in Saccharomyces cerevisiae (2005), J. Biol. Chem., 280, 36110-36117.
[Forsgren 2008] Forsgren, A.; Riesbeck, K.; Janson, H. Protein D of Haemophilus influenzae: a protective nontypeable H. influenzae antigen and a carrier for pneumococcal conjugate vaccines (2008), Clin. Infect. Dis., 46, 726-731.
[Okazaki 2010] Okazaki, Y.; Ohshima, N.; Yoshizawa, I.; Kamei, Y.; Mariggio, S.; Okamoto, K.; Maeda, M.; Nogusa, Y.; Fujioka, Y.; Izumi, T.; Ogawa, Y.; Shiro, Y.; Wada, M.; Kato, N.; Corda, D.; Yanaka, N. A novel glycerophosphodiester phosphodiesterase, GDE5, controls skeletal muscle development via a non-enzymatic mechanism (2010), J. Biol. Chem., 285, 27652-27663.
[Cheng 2011a] Cheng, Y.; Zhou, W.; El Sheery, N.I.; Peters, C.; Li, M.; Wang, X.; Huang, J. Characterization of the Arabidopsis glycerophosphodiester phosphodiesterase (GDPD) family reveals a role of the plastid-localized AtGDPD1 in maintaining cellular phosphate homeostasis under phosphate starvation (2011), Plant J., 66, 781-795.
[Cheng 2011b] Cheng, L.; Bucciarelli, B.; Liu, J.; Zinn, K.; Miller, S.; Patton-Vogt, J.; Allan, D.; Shen, J.; Vance, C.P. White lupin cluster root acclimation to phosphorus deficiency and root hair development involve unique glycerophosphodiester phosphodiesterases (2011), Plant Physiol., 156, 1131-1148.
[Schmidl 2011] Schmidl, S.R.; Otto, A.; Lluch-Senar, M.; Pinol, J.; Busse, J.; Becher, D.; Stuelke, J. A trigger enzyme in Mycoplasma pneumoniae: impact of the glycerophosphodiesterase GlpQ on virulence and gene expression (2011), PLoS Pathog., 7, e1002263.
[Mehra 2018] Mehra, P.; Pandey, B.K.; Verma, L.; Giri, J. A novel glycerophosphodiester phosphodiesterase improves phosphate deficiency tolerance in rice (2018), Plant Cell Environ., 42, 1167-1179 .